Oliveira2022 - GSM Model of the Xylella fastidiosa’s_iMS508 (BioModels MODEL2205020002): Lysine degradation
Organism: Xylella fastidiosa
2 reactions and 5 genes.

- (S)-3-Hydroxybutanoyl-CoA <-> H2O + Crotonoyl-CoA in the cytoplasmic. (S)-3-Hydroxybutanoyl-CoA<=>Crotonoyl-CoA+H2O (EC 4.2.1.17), encoded by B9J09_RS09120.
- CoA + 2-Oxoadipate + NAD+ -> Glutaryl-CoA + CO2 + NADH + H+ in the cytoplasmic. 2-Oxoadipate+CoA+NAD+=>Glutaryl-CoA+CO2+NADH+H+ (EC 2.3.1.61, 1.2.4.2, 1.8.1.4), encoded by (B9J09_RS07110 and B9J09_RS07115 and B9J09_RS10170) or (B9J09_RS07110 and B9J09_RS07115 and B9J09_RS07125).

Genes: B9J09_RS09120, B9J09_RS07110, B9J09_RS07115, B9J09_RS10170, B9J09_RS07125